Reaction: H(+) (MNXM1) [side 1] + ADP (MNXM40333) [side 1] + Peptides (MNXM588971) [side 1] + phosphate (MNXM9) [side 1] = ATP (MNXM3) [side 1] + Peptides (MNXM588971) [side 2] + H2O (WATER) [side 1]
Mass and charge balanced. Transport between compartments.
Compounds:
- H(+) (MNXM1; mnx:PROTON), H, charge 1, SMILES [H+]
- ADP (MNXM40333; chebi:456216), C10H12N5O10P2, charge -3, SMILES NC1=NC=NC2=C1N=CN2[C@@H]1O[C@H](COP(=O)([O-])OP(=O)([O-])[O-])[C@@H](O)[C@H]1O
- Peptides (MNXM588971; seedM:cpd27839), *, charge 0, SMILES [*]
- phosphate (MNXM9; chebi:43474), HO4P, charge -2, SMILES [H]OP(=O)([O-])[O-]
- ATP (MNXM3; chebi:30616), C10H12N5O13P3, charge -4, SMILES NC1=NC=NC2=C1N=CN2[C@@H]1O[C@H](COP(=O)([O-])OP(=O)([O-])OP(=O)([O-])[O-])[C@@H](O)[C@H]1O
- H2O (WATER; mnx:WATER), H2O, charge 0, SMILES [H]O[H]

The same reaction in each source database:
- ModelSEED: H2O [inside] + ATP [inside] + Peptides [outside] = ADP [inside] + Phosphate [inside] + H+ [inside] + Peptides [inside]

Names: ABC-22-RXN.cp

Source identifiers: ModelSEED rxn27632
MetaNetX MNXR178096
